Swainston2016 - Reconstruction of human metabolic network (Recon 2.2) (BioModels MODEL1603150001): Transport, peroxisomal
Organism: Homo sapiens
117 reactions and 10 genes.

1. acetoacetate intracellular transport unknown mechanism (ACACtx)
   acetoacetate [cytoplasm] <=> acetoacetate [peroxisome]
   Note: unknown mechanism NJ

2. acetaldehyde peroxisomal diffusion (ACALDtx)
   acetaldehyde [peroxisome] <=> acetaldehyde [cytoplasm]

3. intracellular transport (peroxisome) (ADHAPtx)
   acylglycerone phosphate [cytoplasm] <=> acylglycerone phosphate [peroxisome]
   Note: unknown mechanism, presumptive "diffusion" - based on simulation/gap filling NJ

4. fatty acid intracellular transport (ADRNCOAtx)
   (7Z,10Z,13Z,16Z)-docosatetraenoyl-CoA(4-) [cytoplasm] <=> (7Z,10Z,13Z,16Z)-docosatetraenoyl-CoA(4-) [peroxisome]
   Note: interaction between peroxisomes and ER (some enzymes on the outer membrane) NJ

5. alkyl glycerol phosphate transport (AGPex)
   1-alkyl-sn-glycerol 3-phosphate [cytoplasm] <=> 1-alkyl-sn-glycerol 3-phosphate [peroxisome]
   Note: for alkly glycerol phosphate reductase (transmembrane rxn) - in homo sapiens glycerolipid metabolism NJ

6. AKG transporter, peroxisome (AKGtp)
   2-oxoglutarate(2-) [cytoplasm] <=> 2-oxoglutarate(2-) [peroxisome]
   Note: unknown mechanism NJ

7. Active transport (r1148)
   2-oxoglutarate(2-) [cytoplasm] + isocitrate(3-) [peroxisome] <=> isocitrate(3-) [cytoplasm] + 2-oxoglutarate(2-) [peroxisome]
   Evidence: PMID 14598172, 16919238, 17173541, 18406340, 8132483

8. Mitochondrial Carrier (MC) TCDB:2.A.29.7.2 (r1147)
   2-oxoglutarate(2-) [cytoplasm] + isocitrate(3-) [mitochondrion] <=> 2-oxoglutarate(2-) [mitochondrion] + isocitrate(3-) [cytoplasm]
   Genes: SLC25A1
   Evidence: PMID 14598172, 16919238, 17173541, 18406340, 8132483

9. AMP transporter, peroxisome (AMPtp)
   AMP(2-) [cytoplasm] <=> AMP(2-) [peroxisome]
   Note: "diffusion" NJ

10. fatty acid intracellular transport (ARACHCOAtx)
   icosanoyl-CoA [cytoplasm] <=> icosanoyl-CoA [peroxisome]
   Note: interaction between peroxisomes and ER (some enzymes on the outer membrane) NJ

11. fatty acid intracellular transport (ARACHDCOAtx)
   arachidonoyl-CoA(4-) [cytoplasm] <=> arachidonoyl-CoA(4-) [peroxisome]
   Note: interaction between peroxisomes and ER (some enzymes on the outer membrane) NJ

12. D-aspartate transport, peroxisomal (ASPDxt)
   D-aspartate(1-) [peroxisome] <=> D-aspartate(1-) [cytoplasm]

13. ATP transporter, peroxisomal (ATPtx)
   ATP(4-) [cytoplasm] <=> ATP(4-) [peroxisome]
   Note: most likely NOT physiological - detailed information about the peroxisomal transporters has not yet been achieved - this transport is most likely dependent on a concomitant energy consuming reaction (human ABC peroxisomal transporters: PEX family - check in future for new research articles describing biochemistry and stoichiometry) NJ

14. fatty acid intracellular transport (C226COAtx)
   docosahexaenoyl-CoA(4-) [cytoplasm] <=> docosahexaenoyl-CoA(4-) [peroxisome]
   Note: interaction between peroxisomes and ER (some enzymes on the outer membrane) NJ

15. fatty acid intracellular transport (CLPNDCOAtx)
   (7Z,10Z,13Z,16Z,19Z)-docosapentaenoyl-CoA(4-) [cytoplasm] <=> (7Z,10Z,13Z,16Z,19Z)-docosapentaenoyl-CoA(4-) [peroxisome]
   Note: interaction between peroxisomes and ER (some enzymes on the outer membrane) NJ

16. CO2 peroxisomal transport (CO2tp)
   CO2 [cytoplasm] <=> CO2 [peroxisome]

17. coenzyme A transport, peroxisomal (COAtp)
   coenzyme A(4-) [cytoplasm] <=> coenzyme A(4-) [peroxisome]

18. esterification of butyrylcoa to butyrylcarnitine for transport (C4x)
   (R)-carnitine + butyryl-CoA(4-) <=> coenzyme A(4-) + O-butanoylcarnitine  (peroxisome)
   Genes: CROT
   Evidence: PMID 11356164, 2005
   Note: crot shows activity for C6 to C10 fatty acylcoa, however some amont of activity for short chain fattyacylcoa also. The exit from peroxisomes can also be at the hexanoylcoa stage which is more frequently observed.however some levels of activity is also seen at the bytyrylcoa stage.

19. transport of bytyrylcarnitine from peroxisomes (C4tcx)
   O-butanoylcarnitine [peroxisome] <=> O-butanoylcarnitine [cytoplasm]
   Genes: SLC25A20
   Note: should be noted that shortchain acylcarnitines are freely permeable accross membrane

20. esterification of of hexanoylcoa for transport  into cytosol (C6COAt)
   (R)-carnitine + hexanoyl-CoA(4-) <=> coenzyme A(4-) + O-hexanoylcarnitine  (peroxisome)
   Genes: CROT
   Evidence: PMID 2005

21. transport of hexanoylcarnitine into cytosol (C6CRNtcx)
   O-hexanoylcarnitine [peroxisome] <=> O-hexanoylcarnitine [cytoplasm]
   Genes: SLC25A20
   Note: short and medium chain acylcarnitines are also freely permeable accros the membrane.

22. carnitine transport peroxisome to mitochondria (CRNtx)
   O-(4,8-dimethylnonanoyl)carnitine [peroxisome] <=> O-(4,8-dimethylnonanoyl)carnitine [mitochondrion]
   Evidence: PMID 12814641, 15464416
   Note: mechanism not currently elucidated NJ

23. fatty acid intracellular transport (DCSPTN1COAtx)
   docosa-4,7,10,13,16-pentaenoyl coenzyme A [cytoplasm] <=> docosa-4,7,10,13,16-pentaenoyl coenzyme A [peroxisome]
   Note: interaction between peroxisomes and ER (some enzymes on the outer membrane) NJ

24. bile acid intracellular transport (DGCHOLtx)
   glycochenodeoxycholate [peroxisome] <=> glycochenodeoxycholate [cytoplasm]
   Note: unknown mechanism, however bile acids need to be secreted out of the cell NJ

25. lipid, flip-flop intracellular transport (DHCHOLESTANATEtm)
   3alpha,7alpha-dihydroxy-5beta-cholestan-26-oic acid [mitochondrion] <=> 3alpha,7alpha-dihydroxy-5beta-cholestan-26-oic acid [peroxisome]
   Evidence: PMID 12840657
   Note: cholesterol precursor, transport by "diffusion" -> actually beleived to be flip-flop mechanism (PMID: 12840657). NJ

26. ethanol reversible peroxisomal transport (ETOHtx)
   ethanol [cytoplasm] <=> ethanol [peroxisome]

27. FADH2 transporter, peroxisomal (FADH2tx)
   FADH2(2-) [cytoplasm] <=> FADH2(2-) [peroxisome]
   Note: most likely NOT physiological - detailed information about the peroxisomal transporters has not yet been achieved - this transport is most likely dependent on a concomitant energy consuming reaction (human ABC peroxisomal transporters: PEX family - check in future for new research articles describing biochemistry and stoichiometry) NJ

28. FAD transporter, peroxisomal (FADtx)
   FAD [cytoplasm] <=> FAD [peroxisome]
   Note: most likely NOT physiological - detailed information about the peroxisomal transporters has not yet been achieved - this transport is most likely dependent on a concomitant energy consuming reaction (human ABC peroxisomal transporters: PEX family - check in future for new research articles describing biochemistry and stoichiometry) NJ

29. formyl coa transport (FORMCOAtx)
   formyl-CoA(4-) [peroxisome] <=> formyl-CoA(4-) [cytoplasm]
   Note: unknown mechanism see Verhoeven 11591435 and clayton 11356171 - added for peroxisomal oxidation of fatty acids NJ

30. lipid, flip-flop intracellular transport (FRDPtc)
   2-trans,6-trans-farnesyl diphosphate(3-) [peroxisome] <=> 2-trans,6-trans-farnesyl diphosphate(3-) [cytoplasm]
   Evidence: PMID 12840657, 14713247, 12121718
   Note: cholesterol precursor, transport by "diffusion" -> actually beleived to be flip-flop mechanism (PMID: 12840657). See also Krisans (PMID: 14713247, PMID: 12121718) for synthesis of cholesterol pathway (why FRDP needs to be transported between ER and peroxisome) NJ

31. lipid, flip-flop intracellular transport (FRDPtr)
   2-trans,6-trans-farnesyl diphosphate(3-) [peroxisome] <=> 2-trans,6-trans-farnesyl diphosphate(3-) [endoplasmic reticulum]
   Evidence: PMID 12840657, 14713247, 12121718
   Note: cholesterol precursor, transport by "diffusion" -> actually beleived to be flip-flop mechanism (PMID: 12840657). See also Krisans (PMID: 14713247, PMID: 12121718) for synthesis of cholesterol pathway (why FRDP needs to be transported between ER and peroxisome) NJ

32. bile acid intracellular transport (GCHOLAtx)
   glycocholate [peroxisome] <=> glycocholate [cytoplasm]
   Note: unknown mechanism, however bile acids need to be secreted out of the cell NJ

33. glyoxylate transport, peroxisomal (GLXtp)
   glyoxylate [cytoplasm] <=> glyoxylate [peroxisome]
   Evidence: PMID 15240345

34. glycolate transport into peroxisome (GLYCLTtp)
   glycolate [cytoplasm] => glycolate [peroxisome]
   Evidence: PMID 15240345

35. glycine passive transport to peroxisome (GLYtp)
   glycine [cytoplasm] <=> glycine [peroxisome]
   Evidence: PMID 15240345

36. hydrogen peroxide peroxisomal transport via diffusion (H2O2tp)
   hydrogen peroxide [cytoplasm] <=> hydrogen peroxide [peroxisome]
   Evidence: PMID 2989289

37. H2O transport, peroxisomal (H2Otp)
   H2O [cytoplasm] <=> H2O [peroxisome]

38. hdd2coa intracellular transport (HDD2COAtx)
   (E)-hexadec-2-enoyl-CoA(4-) [cytoplasm] <=> (E)-hexadec-2-enoyl-CoA(4-) [peroxisome]
   Note: unknown mechanism NJ

39. fatty acid intracellular transport (HEXCCOAtx)
   hexacosanoyl-CoA(4-) [cytoplasm] <=> hexacosanoyl-CoA(4-) [peroxisome]
   Note: interaction between peroxisomes and ER (some enzymes on the outer membrane) NJ

40. Hydroxymethylglutaryl-CoA reversible peroxisomal transport (HMGCOAtx)
   (3S)-3-hydroxy-3-methylglutaryl-CoA [cytoplasm] <=> (3S)-3-hydroxy-3-methylglutaryl-CoA [peroxisome]
   Evidence: PMID 14713247

41. hydroxypyruate transport, peroxisomal (HPYRtp)
   3-hydroxypyruvate [cytoplasm] <=> 3-hydroxypyruvate [peroxisome]
   Evidence: PMID 12185464

42. H transporter, peroxisome (Htx)
   H+ [cytoplasm] <=> H+ [peroxisome]

43. hypoxanthine diffusion in peroxisome (HXANtx)
   hypoxanthine [cytoplasm] => hypoxanthine [peroxisome]

44. Isopentenyl diphosphate transport (peroxisome) (IPDPtx), EC 5.3.3.2
   isopentenyl diphosphate(3-) [peroxisome] <=> isopentenyl diphosphate(3-) [cytoplasm]
   Evidence: PMID 11111079

45. fatty acid intracellular transport (LGNCCOAtx)
   tetracosanoyl-CoA(4-) [cytoplasm] <=> tetracosanoyl-CoA(4-) [peroxisome]
   Note: interaction between peroxisomes and ER (some enzymes on the outer membrane) NJ

46. L-lysine transport, peroxisomal (irreversible) (LYStip)
   L-lysinium(1+) [cytoplasm] => L-lysinium(1+) [peroxisome]
   Evidence: PMID 6811962

47. NADH transporter, peroxisome (NADHtpu)
   NADH(2-) [cytoplasm] => NADH(2-) [peroxisome]
   Note: diffusion - but unidirectional uptake into ER (to avoid loops w/ NAD/NADP) NJ

48. NADPH transporter, peroxisome (NADPHtxu)
   NADPH(4-) [cytoplasm] => NADPH(4-) [peroxisome]
   Evidence: PMID 10521434
   Note: diffusion - unidirectional to avoid NADP/NAD loops w/ free hydrogens NJ

49. NADP transporter, peroxisome (NADPtxu)
   NADP(3-) [peroxisome] => NADP(3-) [cytoplasm]
   Evidence: PMID 10521434
   Note: diffusion - unidirectional to avoid NADP/NAD loops w/ potential for free H NJ

50. sodium transport via diffusion (perioxisome) (NAtx)
   sodium(1+) [cytoplasm] <=> sodium(1+) [peroxisome]

51. ammonia peroxisomal transport (NH4tp)
   ammonium [cytoplasm] <=> ammonium [peroxisome]

52. fatty acid intracellular transport (NRVNCCOAtx)
   (15Z)-tetracosenoyl-CoA(4-) [cytoplasm] <=> (15Z)-tetracosenoyl-CoA(4-) [peroxisome]
   Note: interaction between peroxisomes and ER (some enzymes on the outer membrane) NJ

53. superoxide anion transport via diffusion (peroxisome) (O2Stx)
   superoxide [cytoplasm] <=> superoxide [peroxisome]
   Evidence: PMID 12939409

54. O2  transport, peroxisomal (O2tp)
   dioxygen [cytoplasm] <=> dioxygen [peroxisome]

55. fatty acid intracellular transport (OCCOAtx)
   octanoyl-CoA(4-) [cytoplasm] <=> octanoyl-CoA(4-) [peroxisome]
   Note: interaction between peroxisomes and ER (some enzymes on the outer membrane) NJ

56. fatty acid intracellular transport (ODECOAtx)
   oleoyl-CoA(4-) [cytoplasm] <=> oleoyl-CoA(4-) [peroxisome]
   Note: interaction between peroxisomes and ER (some enzymes on the outer membrane) NJ

57. oxalate transport out of peroxisome (OXAtp)
   oxalate(2-) [peroxisome] => oxalate(2-) [cytoplasm]
   Evidence: PMID 15240345

58. Phosphate transporter, peroxisome (PItx)
   phosphate [cytoplasm] <=> phosphate [peroxisome]

59. Diphosphate transporter, peroxisome (PPItx)
   diphosphate(3-) [cytoplasm] <=> diphosphate(3-) [peroxisome]

60. pristanal peroxisomal transport (PRISTANALtx)
   Pristanal c [peroxisome] <=> Pristanal c [cytoplasm]
   Evidence: PMID 11591435
   Note: Mechanism not known, see PMID 11591435 for justification. NJ

61. prist peroxisomal transport (PRISTtx)
   pristanic acid [peroxisome] <=> pristanic acid [cytoplasm]
   Evidence: PMID 11591435
   Note: Mechanism not known, see PMID 11591435 for justification. NJ

62. fatty acid intracellular transport (Rtotaltp)
   fatty acid anion [cytoplasm] <=> fatty acid anion [peroxisome]
   Evidence: PMID 15590999
   Note: unknown mechanism for transport - carnitine transporter for malonyl CoA found in peroxisome, however transport of other, longer chain FA not yet discovered (PMID: 15590999)

63. Sarcosine transport (peroxisomal) (SARCStp)
   sarcosine [cytoplasm] => sarcosine [peroxisome]

64. Sterol carrier protein 2 (SCP21x)
   phytanoyl-CoA(4-) [cytoplasm] <=> phytanoyl-CoA(4-) [peroxisome]
   Genes: SCP2
   Evidence: PMID 1703300
   Note: intracellular transport, mechanism details not presently known NJ

65. Sterol carrier protein 2 (SCP22x)
   4,8 dimethylnonanoyl-CoA [cytoplasm] <=> 4,8 dimethylnonanoyl-CoA [peroxisome]
   Genes: SCP2
   Evidence: PMID 1703300
   Note: intracellular transport, mechanism details not presently known NJ

66. L-serine transport, peroxisomal (SERtp)
   L-serine [cytoplasm] <=> L-serine [peroxisome]
   Evidence: PMID 10347152

67. bile acid intracellular transport (TCHOLAtx)
   taurocholate [peroxisome] <=> taurocholate [cytoplasm]
   Note: unknown mechanism, however bile acids need to be secreted out of the cell NJ

68. bile acid intracellular transport (TDCHOLAtx)
   taurochenodeoxycholate [peroxisome] <=> taurochenodeoxycholate [cytoplasm]
   Note: unknown mechanism, however bile acids need to be secreted out of the cell NJ

69. fatty acid intracellular transport (TETHEX3COAtx)
   (6Z,9Z,12Z,15Z,18Z,21Z)-tetracosahexaenoyl-CoA(4-) [cytoplasm] <=> (6Z,9Z,12Z,15Z,18Z,21Z)-tetracosahexaenoyl-CoA(4-) [peroxisome]
   Note: interaction between peroxisomes and ER (some enzymes on the outer membrane) NJ

70. fatty acid intracellular transport (TETPENT3COAtx)
   (6Z,9Z,12Z,15Z,18Z)-tetracosapentaenoyl-CoA [cytoplasm] <=> (6Z,9Z,12Z,15Z,18Z)-tetracosapentaenoyl-CoA [peroxisome]
   Note: interaction between peroxisomes and ER (some enzymes on the outer membrane) NJ

71. fatty acid intracellular transport (TETPENT6COAtx)
   (6Z,9Z,12Z,15Z,18Z)-tetracosapentaenoyl-CoA(4-) [cytoplasm] <=> (6Z,9Z,12Z,15Z,18Z)-tetracosapentaenoyl-CoA(4-) [peroxisome]
   Note: interaction between peroxisomes and ER (some enzymes on the outer membrane) NJ

72. fatty acid intracellular transport (TETTET6COAtx)
   tetracosatetraenoyl coenzyme A [cytoplasm] <=> tetracosatetraenoyl coenzyme A [peroxisome]
   Note: interaction between peroxisomes and ER (some enzymes on the outer membrane) NJ

73. lipid, flip-flop intracellular transport (THCHOLSTOICtm)
   3alpha,7alpha,12alpha-trihydroxy-5beta-cholestan-26-oic acid [mitochondrion] <=> 3alpha,7alpha,12alpha-trihydroxy-5beta-cholestan-26-oic acid [peroxisome]
   Evidence: PMID 12840657
   Note: cholesterol precursor, transport by "diffusion" -> actually beleived to be flip-flop mechanism (PMID: 12840657). NJ

74. 2,3,4,5-Tetrahydropyridine-2-carboxylate transport, peroxisomal (THP2Ctp)
   1-piperideine-6-carboxylate [cytoplasm] <=> 1-piperideine-6-carboxylate [peroxisome]

75. fatty acid intracellular transport (TMNDNCCOAtx)
   (5Z,8Z,11Z,14Z,17Z)-icosapentaenoyl-CoA(4-) [cytoplasm] <=> (5Z,8Z,11Z,14Z,17Z)-icosapentaenoyl-CoA(4-) [peroxisome]
   Note: interaction between peroxisomes and ER (some enzymes on the outer membrane) NJ

76. urate export from peroxisome (URATEtx)
   7,9-dihydro-1H-purine-2,6,8(3H)-trione [peroxisome] => 7,9-dihydro-1H-purine-2,6,8(3H)-trione [cytoplasm]

77. xanthine diffusion in peroxisome (XANtx)
   9H-xanthine [cytoplasm] => 9H-xanthine [peroxisome]

78. Neurotransmitter:Sodium Symporter (NSS) TCDB:2.A.22.3.3 (r0934)
   taurine [cytoplasm] => taurine [peroxisome]
   Genes: SLC6A6
   Evidence: PMID 11023036, 12739169, 12856180, 12883891, 1554704, 18021224, 4553030, 793184, 8725559, 8781017

79. MCT 1 Transport reaction (r0954)
   (R)-mevalonate [cytoplasm] <=> (R)-mevalonate [peroxisome]
   Genes: SLC16A1
   Evidence: PMID 17180682

80. Postulated transport reaction (r0988)
   lanosterol [endoplasmic reticulum] => lanosterol [peroxisome]
   Evidence: PMID 11023036, 12739169, 12856180, 12883891, 1554704, 18021224, 4553030, 793184, 8725559, 8781017

81. Postulated transport reaction (r1012)
   3alpha,7alpha-dihydroxy-5beta-cholestan-26-oyl-CoA [endoplasmic reticulum] + H2O [endoplasmic reticulum] + ATP(4-) [endoplasmic reticulum] => 3alpha,7alpha-dihydroxy-5beta-cholestan-26-oyl-CoA [peroxisome] + ADP(3-) [endoplasmic reticulum] + H+ [endoplasmic reticulum] + phosphate [endoplasmic reticulum]
   Evidence: PMID 12543708, 17034878

82. Postulated transport reaction (r1014)
   H2O [endoplasmic reticulum] + (25R)-3alpha,7alpha,12alpha-trihydroxy-5beta-cholestan-26-oyl-CoA(4-) [endoplasmic reticulum] + ATP(4-) [endoplasmic reticulum] => (25R)-3alpha,7alpha,12alpha-trihydroxy-5beta-cholestan-26-oyl-CoA(4-) [peroxisome] + ADP(3-) [endoplasmic reticulum] + H+ [endoplasmic reticulum] + phosphate [endoplasmic reticulum]
   Evidence: PMID 12543708, 17034878

83. Postulated transport reaction (r1019)
   chenodeoxycholoyl-CoA [peroxisome] <=> chenodeoxycholoyl-CoA [cytoplasm]
   Evidence: PMID 10884298, 6469982

84. Postulated transport reaction (r1292), EC 6.2.1.3
   propionyl-CoA(4-) [cytoplasm] <=> propionyl-CoA(4-) [peroxisome]
   Evidence: PMID 8584017

85. ATP-binding Cassette (ABC) TCDB:3.A.1.203.3 (r2499)
   H2O [cytoplasm] + ATP(4-) [cytoplasm] + propionyl-CoA(4-) [cytoplasm] => ADP(3-) [cytoplasm] + H+ [cytoplasm] + phosphate [cytoplasm] + propionyl-CoA(4-) [peroxisome]
   Genes: ABCD1
   Evidence: PMID 18619829

86. ADP transporter, peroxisomal (ADPtx)
   ADP(3-) [cytoplasm] <=> ADP(3-) [peroxisome]
   Note: most likely NOT physiological - detailed information about the peroxisomal transporters has not yet been achieved - this transport is most likely dependent on a concomitant energy consuming reaction (human ABC peroxisomal transporters: PEX family - check in future for new research articles describing biochemistry and stoichiometry) NJ

87. ATP-binding Cassette (ABC) TCDB:3.A.1.203.3 (r2502)
   H2O [cytoplasm] + ATP(4-) [cytoplasm] + linoleoyl-CoA [cytoplasm] => ADP(3-) [cytoplasm] + H+ [cytoplasm] + phosphate [cytoplasm] + linoleoyl-CoA [peroxisome]
   Genes: ABCD1
   Evidence: PMID 18619829

88. ATP-binding Cassette (ABC) TCDB:3.A.1.203.3 (r2503)
   H2O [cytoplasm] + ATP(4-) [cytoplasm] + arachidonoyl-CoA(4-) [cytoplasm] => ADP(3-) [cytoplasm] + H+ [cytoplasm] + phosphate [cytoplasm] + arachidonoyl-CoA(4-) [peroxisome]
   Genes: ABCD1
   Evidence: PMID 18619829

89. Major Facilitator(MFS) TCDB:2.A.1.13.1 (r2516)
   H+ [peroxisome] + (S)-lactate [peroxisome] <=> H+ [cytoplasm] + (S)-lactate [cytoplasm]
   Genes: SLC16A1
   Evidence: PMID 12739169, 18305372

90. ATP-binding Cassette (ABC) TCDB:3.A.1.203.1 (r2517)
   H2O [cytoplasm] + ATP(4-) [cytoplasm] + 3alpha,7alpha,12alpha-trihydroxy-5beta-cholestan-26-oic acid [cytoplasm] => ADP(3-) [cytoplasm] + H+ [cytoplasm] + phosphate [cytoplasm] + 3alpha,7alpha,12alpha-trihydroxy-5beta-cholestan-26-oic acid [peroxisome]
   Genes: ABCD3
   Evidence: PMID 17173541

91. ATP-binding Cassette (ABC) TCDB:3.A.1.203.1 (r2518)
   H2O [cytoplasm] + ATP(4-) [cytoplasm] + 3alpha,7alpha-dihydroxy-5beta-cholestan-26-oic acid [cytoplasm] => ADP(3-) [cytoplasm] + H+ [cytoplasm] + phosphate [cytoplasm] + 3alpha,7alpha-dihydroxy-5beta-cholestan-26-oic acid [peroxisome]
   Genes: ABCD3
   Evidence: PMID 17173541

92. transport of palmitoylcoa into peroxisomes (C16txc)
   H2O [cytoplasm] + ATP(4-) [cytoplasm] + palmitoyl-CoA(4-) [cytoplasm] => ADP(3-) [cytoplasm] + H+ [cytoplasm] + phosphate [cytoplasm] + palmitoyl-CoA(4-) [peroxisome]
   Genes: ABCD1
   Evidence: PMID 17039367, 18854420
   Note: however palmitic acid is more favourable for mitochondrial beta oxidation

93. transport of acetylcarnitine from peroxisomes to cytosol (C2tcx)
   O-acetyl-L-carnitine [peroxisome] <=> O-acetyl-L-carnitine [cytoplasm]
   Genes: SLC25A20

94. transport of dimethylnonanoylcarnitine from peroxisomes to cytosol (C9BRxtc)
   O-(4,8-dimethylnonanoyl)carnitine [peroxisome] <=> O-(4,8-dimethylnonanoyl)carnitine [cytoplasm]
   Genes: SLC25A20
   Note: mentioned in recon1 as SCP22x. CACT activity has been reported in peroxisomes and they mediate transfer of acylcarnitine from peroxisomes to cytosol and then furher uptake into mitochondria.CACT are concentration dependant,uniport transporters acting in ping-pong mechanism. Synonym is CACT

95. transport of docosapentenoylcoa into peroxisomes. (DCSPTN1COAtxc)
   H2O [cytoplasm] + ATP(4-) [cytoplasm] + docosa-4,7,10,13,16-pentaenoyl coenzyme A [cytoplasm] => ADP(3-) [cytoplasm] + H+ [cytoplasm] + phosphate [cytoplasm] + docosa-4,7,10,13,16-pentaenoyl coenzyme A [peroxisome]
   Genes: ABCD1 and ABCD2
   Evidence: PMID 18854420
   Note: mentioned in recon1 as DCSPTN1COAtx

96. transport of 13-docosenoylcoa into peroxisomes (DOCO13ECOAtxc)
   H2O [cytoplasm] + ATP(4-) [cytoplasm] + 13-docosenoylcoa [cytoplasm] => ADP(3-) [cytoplasm] + H+ [cytoplasm] + phosphate [cytoplasm] + 13-docosenoylcoa [peroxisome]
   Genes: ABCD1 and ABCD2
   Evidence: PMID 18854420

97. transport of behenoylcoa into peroxisomes (DOCOSCOAtxc)
   H2O [cytoplasm] + ATP(4-) [cytoplasm] + behenoyl-CoA(4-) [cytoplasm] => ADP(3-) [cytoplasm] + H+ [cytoplasm] + phosphate [cytoplasm] + behenoyl-CoA(4-) [peroxisome]
   Genes: ABCD1 and ABCD2
   Evidence: PMID 18854420

98. transport of lignocericyl coenzyme A from cytosol to peroxisome. (LGNCCOAtcx)
   H2O [cytoplasm] + ATP(4-) [cytoplasm] + tetracosanoyl-CoA(4-) [cytoplasm] => ADP(3-) [cytoplasm] + H+ [cytoplasm] + phosphate [cytoplasm] + tetracosanoyl-CoA(4-) [peroxisome]
   Genes: ABCD1 and ABCD2
   Evidence: PMID 18854420, 17039367
   Note: 4 peroxisomal transporters have been identified. ABCD1,ABCD2,PMP69 and PMP70.all are ABC half transporters, role of only ABCD1 has been characterized in details.role of ABCD2 identified recently in PMID: 18854420

99. transport of nervonylcoa into peroxisomes (NRVNCCOAtxc)
   H2O [cytoplasm] + ATP(4-) [cytoplasm] + (15Z)-tetracosenoyl-CoA(4-) [cytoplasm] => ADP(3-) [cytoplasm] + H+ [cytoplasm] + phosphate [cytoplasm] + (15Z)-tetracosenoyl-CoA(4-) [peroxisome]
   Genes: ABCD1 and ABCD2
   Evidence: PMID 18854420

100. transport of phytanoylcoa from cytosol to peroxisomes. (SCP21cx)
   H2O [cytoplasm] + ATP(4-) [cytoplasm] + phytanoyl-CoA(4-) [cytoplasm] => ADP(3-) [cytoplasm] + H+ [cytoplasm] + phosphate [cytoplasm] + phytanoyl-CoA(4-) [peroxisome]
   Genes: ABCD3
   Evidence: PMID 11356164
   Note: already present in recon 1 but without coupled atp hydrolysis

101. transport of Stearoyl-CoA from cytosol to peroxisomes (STCOATxc)
   H2O [cytoplasm] + ATP(4-) [cytoplasm] + stearoyl-CoA(4-) [cytoplasm] => ADP(3-) [cytoplasm] + H+ [cytoplasm] + phosphate [cytoplasm] + stearoyl-CoA(4-) [peroxisome]
   Genes: ABCD1
   Note: mentioned in recon1 as STCOAtx

102. transport of stearidonylcoa into peroxisomes. (STRDNCCOAtxc)
   H2O [cytoplasm] + ATP(4-) [cytoplasm] + (6Z,9Z,12Z,15Z)-octadecatetraenoyl-CoA(4-) [cytoplasm] => ADP(3-) [cytoplasm] + H+ [cytoplasm] + phosphate [cytoplasm] + (6Z,9Z,12Z,15Z)-octadecatetraenoyl-CoA(4-) [peroxisome]
   Genes: ABCD1

103. Glycerol phopshate exit into cytosol (GLY3Pt)
   sn-glycerol 3-phosphate(2-) [peroxisome] => sn-glycerol 3-phosphate(2-) [cytoplasm]
   Note: for regeneration of nad in peroxisomes, for providing nad to the beta oxidation

104. Lactate transport (LACLt)
   (S)-lactate [peroxisome] => (S)-lactate [cytoplasm]
   Note: for regeneration of nad in peroxisomes, for providing nad to the beta oxidation

105. Transport reaction for malate (MAL_Ltx)
   (S)-malate(2-) [peroxisome] <=> (S)-malate(2-) [cytoplasm]
   Evidence: PMID 17173541
   Note: added during gap-filling, no evidence for such a reaction. only assumed.

106. transport of NAD into peroxisome (NADtx)
   NAD(1-) [cytoplasm] <=> NAD(1-) [peroxisome]

107. carnitine-propcarnitine carrier, peroxisomal (CRNCAR3tp)
   (R)-carnitine [cytoplasm] + O-propanoylcarnitine [peroxisome] => (R)-carnitine [peroxisome] + O-propanoylcarnitine [cytoplasm]
   Note: copied from NCD's CRNCARtp NJ

108. Facilitated diffusion (r1006)
   (R)-carnitine [peroxisome] + O-malonylcarnitine [cytoplasm] => (R)-carnitine [cytoplasm] + O-malonylcarnitine [peroxisome]
   Evidence: PMID 14598172, 1735445, 18406340, 1988962, 2351134, 2355017, 6361812, 7892212, 8132483

109. carnitine-acetylcarnitine carrier, peroxisomal (CRNCARtp)
   (R)-carnitine [cytoplasm] + O-acetyl-L-carnitine [peroxisome] => O-acetyl-L-carnitine [cytoplasm] + (R)-carnitine [peroxisome]
   Genes: CRAT

110. reversible transport of  L-Carnitine in peroxisome (CRNrtx)
   (R)-carnitine [cytoplasm] <=> (R)-carnitine [peroxisome]
   Note: added during gap filling.

111. COT Facilitated diffusion (r0997)
   (R)-carnitine [cytoplasm] + O-octanoyl-L-carnitine [peroxisome] => (R)-carnitine [peroxisome] + O-octanoyl-L-carnitine [cytoplasm]
   Genes: CROT
   Evidence: PMID 14598172, 1735445, 18406340, 1988962, 2351134, 2355017, 6361812, 7892212, 8132483

112. Facilitated diffusion (r1003)
   (R)-carnitine [cytoplasm] + O-linoelaidylcarnitine [peroxisome] => (R)-carnitine [peroxisome] + O-linoelaidylcarnitine [cytoplasm]
   Evidence: PMID 14598172, 1735445, 18406340, 1988962, 2351134, 2355017, 6361812, 7892212, 8132483

113. Facilitated diffusion (r1007)
   (R)-carnitine [cytoplasm] + C20:4 carnitine [endoplasmic reticulum] <=> C20:4 carnitine [cytoplasm] + (R)-carnitine [endoplasmic reticulum]
   Evidence: PMID 14598172, 1735445, 18406340, 1988962, 2351134, 2355017, 6361812, 7892212, 8132483

114. pristcoa peroxisomal transport (PRISTCOAtx)
   pristanoyl-CoA [peroxisome] <=> pristanoyl-CoA [cytoplasm]
   Evidence: PMID 11591435
   Note: Mechanism not known, see PMID 11591435 for justification. NJ

115. transport of pristanoylcoa from cytosol to peroxisomes. (PRISTCOAtcx)
   H2O [cytoplasm] + ATP(4-) [cytoplasm] + pristanoyl-CoA [cytoplasm] => ADP(3-) [cytoplasm] + H+ [cytoplasm] + phosphate [cytoplasm] + pristanoyl-CoA [peroxisome]
   Genes: ABCD3
   Evidence: PMID 11356164

116. Postulated transport reaction (r0990)
   choloyl-CoA(4-) [peroxisome] <=> choloyl-CoA(4-) [cytoplasm]
   Evidence: PMID 10884298, 6469982

117. ATP-binding Cassette (ABC) TCDB:3.A.1.203.3 (r2501)
   H2O [cytoplasm] + ATP(4-) [cytoplasm] + choloyl-CoA(4-) [cytoplasm] => ADP(3-) [cytoplasm] + H+ [cytoplasm] + phosphate [cytoplasm] + choloyl-CoA(4-) [peroxisome]
   Genes: ABCD1
   Evidence: PMID 18619829

Genes: CROT, CRAT, SCP2, SLC6A6, SLC16A1, SLC25A1, ABCD1, ABCD3, SLC25A20, ABCD2